Reaction: L-valine (MNXM199) [side 1] + L-citrulline (MNXM732471) [side 2] = L-valine (MNXM199) [side 2] + L-citrulline (MNXM732471) [side 1]
Mass and charge balanced. Transport between compartments.

The same reaction in each source database:
- BiGG: L-Citrulline [cytosol] + L-Valine [extracellular] = L-Valine [cytosol] + L-Citrulline [extracellular]

Names: Amino Acid-Polyamine-Organocation (APC)
EC numbers: 2.A.3.8.15
Source identifiers: BiGG r2068
MetaNetX MNXR105977
